LGP2 protein (gene LGP2, UniProt A6H764, BMDBP01791)

Organism: Bos taurus
Type: enzyme
General function: Replication, recombination and repair

Associated metabolites:
trans-Aconitic acid